MNXR121588: beta-galactoside alpha-(2,6)-sialyltransferase

Reaction: CMP (MNXM1103302) + alpha-Neu5Ac-(2->6)-beta-D-Gal-(1->4)-beta-D-GlcNAc-(1->3)-beta-D-Gal-(1->4)-beta-D-Glc-(1<->1')-Cer (MNXM731256) = CMP-N-acetyl-beta-neuraminate (MNXM1103953) + a neolactoside nLc4Cer(d18:1(4E)) (MNXM729627)
Not balanced or not checked.
EC numbers: 2.4.3.1 (beta-galactoside alpha-(2,6)-sialyltransferase)

The same reaction in each source database:
- MetaCyc RXN-18313: CMP-N-acetyl-beta-neuraminate + a neolactotetraosylceramide => a ganglioside 6'-LM1 + CMP + H+
